DNA topoisomerase I (topA, PA3011)

Organism: Pseudomonas aeruginosa PAO1
Location: Cytoplasmic
General function: DNA metabolic process, DNA topological change
Specific function: DNA binding, DNA topoisomerase type I activity, DNA topoisomerase activity, DNA topoisomerase type II (ATP-hydrolyzing) activity

Gene Ontology:
Component: chromosome
Function: DNA binding; DNA topoisomerase type I activity; DNA topoisomerase activity; DNA topoisomerase type II (ATP-hydrolyzing) activity
Process: DNA metabolic process; DNA topological change